MNXR201539: reaction in the MetaNetX namespace

Reaction: NADH + H(+) + O2 + hispidin = 3-hydroxyhispidin + NAD(+) + H2O
Mass and charge balanced.

The same reaction in each source database:
- Rhea 71115: hispidin + NADH + O2 + H(+) = 3-hydroxyhispidin + NAD(+) + H2O
